Organism: Homo sapiens

Regulation collected from pathway and interaction resources:
- TNFSF9 (Tumor necrosis factor ligand superfamily member 9) activates [this gene product] [CellChatDB, CellPhoneDB, CellTalkDB, Cellinker, Cui2007, DIP, DLRP, EMBRACE, Fantom5, Guide2Pharma, HINT, HPMR, HPRD, ICELLNET, KEGG, Ramilowski2015, SPIKE, STRING, UniProt, Wang, Wojtowicz2020, connectomeDB2020, iTALK, scConnect; PMID 13130507, 8088337, 9045669, 29720398, 29720399, 30355497, 33961781, 11239407, 16596186]
- Signalling regulators without a cited paper, each activates [this gene product]: IL2, IL2RA, IL2RB, IL2RG [Wang]
- AR (Androgen receptor) regulates transcription of [this gene product] [HTRIdb; PMID 20610535]
- FOSB+JUN complex induces transcription of [this gene product] [ExTRI, NTNU.Curated; PMID 12706838]
- FOSB+JUNB complex induces transcription of [this gene product] [ExTRI, NTNU.Curated; PMID 12706838]
- FOSB+JUND complex induces transcription of [this gene product] [ExTRI, NTNU.Curated; PMID 12706838]
- FOSL1+JUN complex induces transcription of [this gene product] [ExTRI, NTNU.Curated; PMID 12706838]
- FOSL1+JUNB complex induces transcription of [this gene product] [ExTRI, NTNU.Curated; PMID 12706838]
- FOSL1+JUND complex induces transcription of [this gene product] [ExTRI, NTNU.Curated; PMID 12706838]
- FOSL2+JUN complex induces transcription of [this gene product] [ExTRI, NTNU.Curated; PMID 12706838]
- FOSL2+JUNB complex induces transcription of [this gene product] [ExTRI, NTNU.Curated; PMID 12706838]
- FOSL2+JUND complex induces transcription of [this gene product] [ExTRI, NTNU.Curated; PMID 12706838]
- FOS+JUN complex induces transcription of [this gene product] [ExTRI, NTNU.Curated; PMID 12706838]
- FOS+JUNB complex induces transcription of [this gene product] [ExTRI, NTNU.Curated; PMID 12706838]
- FOS+JUND complex induces transcription of [this gene product] [ExTRI, NTNU.Curated; PMID 12706838]
- JUN complex induces transcription of [this gene product] [ExTRI, NTNU.Curated; PMID 12706838]
- JUN (Transcription factor Jun) induces transcription of [this gene product] [NTNU.Curated; PMID 12706838]
- JUNB complex induces transcription of [this gene product] [ExTRI, NTNU.Curated; PMID 12706838]
- JUNB+JUND complex induces transcription of [this gene product] [ExTRI, NTNU.Curated; PMID 12706838]
- JUND complex induces transcription of [this gene product] [ExTRI, NTNU.Curated; PMID 12706838]
- JUN+JUNB complex induces transcription of [this gene product] [ExTRI, NTNU.Curated; PMID 12706838]
- JUN+JUND complex induces transcription of [this gene product] [ExTRI, NTNU.Curated; PMID 12706838]
- NFKB1 complex induces transcription of [this gene product] [ExTRI, TRRUST; PMID 12706838]
- NFKB1 (Nuclear factor NF-kappa-B p105 subunit) induces transcription of [this gene product] [TRRUST, DoRothEA confidence D; PMID 12706838]
- NFKB1+NFKB2 complex induces transcription of [this gene product] [ExTRI, TRRUST; PMID 12706838]
- NFKB1+REL complex induces transcription of [this gene product] [ExTRI, TRRUST; PMID 12706838]
- NFKB1+RELA complex induces transcription of [this gene product] [ExTRI, TRRUST; PMID 12706838]
- NFKB1+RELB complex induces transcription of [this gene product] [ExTRI, TRRUST; PMID 12706838]
- NFKB2 complex induces transcription of [this gene product] [ExTRI, TRRUST; PMID 12706838]
- NFKB2+REL complex induces transcription of [this gene product] [ExTRI, TRRUST; PMID 12706838]
- NFKB2+RELA complex induces transcription of [this gene product] [ExTRI, TRRUST; PMID 12706838]
- NFKB2+RELB complex induces transcription of [this gene product] [ExTRI, TRRUST; PMID 12706838]
- REL complex induces transcription of [this gene product] [ExTRI, TRRUST; PMID 12706838]
- RELA complex induces transcription of [this gene product] [ExTRI, TRRUST; PMID 12706838]
- RELA (Transcription factor p65) induces transcription of [this gene product] [TRRUST, DoRothEA confidence D; PMID 12706838]
- RELA+RELB complex induces transcription of [this gene product] [ExTRI, TRRUST; PMID 12706838]
- RELB complex induces transcription of [this gene product] [ExTRI, TRRUST; PMID 12706838]
- REL+RELA complex induces transcription of [this gene product] [ExTRI, TRRUST; PMID 12706838]
- REL+RELB complex induces transcription of [this gene product] [ExTRI, TRRUST; PMID 12706838]
- SMARCA4 (SWI/SNF-related matrix-associated actin-dependent regulator of chromatin subfamily A member 4) regulates transcription of [this gene product] [PAZAR; PMID 19505939]
- Binding partners, no direction known: LRR1 [HPRD, Lit-BM-17; PMID 11804328]; TNFRSF4 [HPRD, InnateDB; PMID 15941918]; TRAF1 [HINT, HPRD, InnateDB, SPIKE; PMID 15941918, 9464265, 9607925, 16713569]; TRAF2 [BioGRID, Cui2007, HINT, HPRD, InnateDB, Lit-BM-17, SPIKE, Wang; PMID 23690480, 29296520, 10518213, 15941918, 9418902, 9464265, 9607925, 16713569]; TRAF3 [HINT, HPRD, InnateDB; PMID 15941918, 9464265]

Intercellular roles and location: cell surface, cell surface ligand, extracellular, intracellular, plasma membrane, plasma membrane transmembrane, receptor, transmembrane, transmembrane predicted

Target: TNFRSF9
Identifier: Q07011
Protein name: Tumor necrosis factor receptor superfamily member 9